Pathway: IMP biosynthesis via de novo pathway
Organism: Acinetobacter baumannii (strain ACICU)

Class: Purine metabolism

Sub-pathway: 5-amino-1-(5-phospho-D-ribosyl)imidazole from N(2)-formyl-N(1)-(5-phospho-D-ribosyl)glycinamide
Step 2 of 2: Phosphoribosylformylglycinamidine cyclo-ligase, gene purM (ACICU_02849), UniProt B2HWV2, EC 6.3.3.1
  2-formamido-N(1)-(5-O-phospho-beta-D-ribosyl)acetamidine + ATP = 5-amino-1-(5-phospho-beta-D-ribosyl)imidazole + ADP + phosphate + H(+) [RHEA:23032]
  Location: Cytoplasm
  Evidence for the pathway: by sequence model

Sub-pathway: 5-amino-1-(5-phospho-D-ribosyl)imidazole-4-carboxamide from 5-amino-1-(5-phospho-D-ribosyl)imidazole-4-carboxylate
Step 1 of 2: Phosphoribosylaminoimidazole-succinocarboxamide synthase, gene purC (ACICU_03621), UniProt B2I2E3, EC 6.3.2.6
  5-amino-1-(5-phospho-D-ribosyl)imidazole-4-carboxylate + L-aspartate + ATP = (2S)-2-[5-amino-1-(5-phospho-beta-D-ribosyl)imidazole-4-carboxamido]succinate + ADP + phosphate + 2 H(+) [RHEA:22628]
  Evidence for the pathway: by sequence model
